Mitochondrial DNA mediates pro-inflammatory response
Mitochondrial Damage-Associated Molecular Patterns: From Inflammatory Signaling to Human Diseases. Serge Grazioli, et al. Front Immunol. 2018;9:832. PMC5946030, F2

Mitochondrial DNA (mtDNA) mediates a pro-inflammatory response by interacting with TLR9, cytosolic inflammasomes, and type I interferon response. Tissue injury or cellular damage can cause mitochondrial dysfunction resulting in oxidative damage with increased mitochondrial reactive oxygen species (ROS) production and mtDNA oxidation. Oxidized mtDNA will be released into the cytosol and then to the extracellular milieu by various mechanisms including the transport in mitochondrial derived vesicles (MVDs) or through mitochondrial permeability transition pores (MPT). The whole damaged mitochondria can also be recycled through the mitophagy process. In the plasma, mtDNA activates TLR9-mediated signaling pathway in circulating neutrophils resulting in increased production of pro-inflammatory mediators, such as tumor necrosis factor (TNF), interleukin-6 (IL-6), and adhesion molecules. Cytosolic mtDNA can also engage and activate the NOD, leucine-rich repeats, and pyrin domain-containing protein 3 (NLRP3) inflammasome or absent in melanoma 2 inflammasome and trigger a pro-inflammatory response in cells primed with first signal in inflammasome activation through the nuclear factor (NF)-κB pathway. Finally, cytosolic mtDNA can also be recognized by and engage the cyclic GMP-AMP synthase (cGAS). Once activated cGAS triggers conformational changes of the endoplasmic reticulum-resident protein stimulator of interferon genes (STING), which engages TANK-binding kinase 1 to activate interferon regulatory factor 3 (IRF3) and/or IRF7 to stimulate transcription of type I interferons (IFNs) genes.

Possible Homo sapiens genes, matched automatically to the figure's text: MYD88, TLR9, TNF, DNASE2, CGAS, TBK1, IRF3
Possible Mus musculus genes, matched automatically to the figure's text: Myd88, Tlr9, Tnf, Cgas, Tbk1, Irf3, Mp
